Regulator: PTPN6
Type: protein
Organism: Homo sapiens
Identifier: P29350
Protein name: Tyrosine-protein phosphatase non-receptor type 6

Targets:
- PTPN6 down-regulates STAT6 (indirect). PMID 9852037
- PTPN6 down-regulates TYK2 (indirect). PMID 14624462
- PTPN6 up-regulates SOCS1 by binding. PMID 14551136
- PTPN6 down-regulates KIT by binding. PMID 9528781
- PTPN6 up-regulates the activity of CASP8 by dephosphorylation at Tyr380, Tyr448. PMID 18086677
- PTPN6 up-regulates JAK3 by dephosphorylation. PMID 11021818
- PTPN6 up-regulates the activity of SRC by dephosphorylation at Tyr530. PMID 17974954, PMID 9261115
- PTPN6 down-regulates ACTG1 by dephosphorylation at Tyr218. PMID 12646642
- PTPN6 down-regulates CD72 by dephosphorylation. PMID 9740800
- PTPN6 down-regulates CSF2RB by dephosphorylation at Tyr628. PMID 11812650, PMID 9162089
- PTPN6 destabilizes CTNNB1 by dephosphorylation at Tyr654, Tyr86. PMID 20840866
- PTPN6 down-regulates the activity of CTTN by dephosphorylation at Tyr421. PMID 34088320
- PTPN6 down-regulates EGFR by dephosphorylation at Tyr1197. PMID 9733788
- PTPN6 down-regulates IL2RB by dephosphorylation. PMID 9520455
- PTPN6 down-regulates INSR by dephosphorylation at Tyr999, Tyr1190, Tyr1189, Tyr1185. PMID 10734133
- PTPN6 down-regulates JAK1 by dephosphorylation. PMID 14624462
- PTPN6 down-regulates the activity of JAK2 by dephosphorylation. PMID 8943354
- PTPN6 down-regulates KCNH2 by dephosphorylation. PMID 12361947
- PTPN6 down-regulates the activity of KDR by dephosphorylation at Tyr1175, Tyr1059. PMID 18377662
- PTPN6 down-regulates the activity of LCK by dephosphorylation at Tyr394. PMID 11294838
- PTPN6 down-regulates the activity of LYN by dephosphorylation at Tyr397. PMID 15537644
- PTPN6 down-regulates the activity of MAP3K7 by dephosphorylation. PMID 31130074
- PTPN6 down-regulates the activity of NFAT5 by dephosphorylation at Tyr143. PMID 20351292
- PTPN6 down-regulates the activity of NTRK1 by dephosphorylation at Tyr680, Tyr681; target modified by phosphorylation: tyr496. PMID 14662744
- PTPN6 down-regulates the activity of PKM by dephosphorylation at Tyr105. PMID 26959741
- PTPN6 down-regulates PTK2B by dephosphorylation at Tyr402. PMID 10521452
- PTPN6 down-regulates ROS1 by dephosphorylation at Tyr2274. PMID 11266449
- PTPN6 down-regulates SH3BP2 by dephosphorylation. PMID 16649996
- PTPN6 down-regulates the activity of SH3BP2 by dephosphorylation at Tyr448. PMID 16649996
- PTPN6 down-regulates STAT3 by dephosphorylation. PMID 18508557
- PTPN6 down-regulates SYK by dephosphorylation. PMID 10458769
- PTPN6 down-regulates the activity of TRAF3 by dephosphorylation at Tyr446, Tyr116. PMID 32779804
- PTPN6 down-regulates the activity of TRPV1 by dephosphorylation. PMID 25790452
- PTPN6 down-regulates the activity of VAV1 by dephosphorylation. PMID 30567306
- PTPN6 down-regulates ZAP70 by dephosphorylation. PMID 10458769
- PTPN6 acts, with unknown effect, on KDR by dephosphorylation at Tyr996. PMID 18840653